PI3K/Akt pathway: a critical player in intervertebral disc degeneration
The PI3K/Akt pathway: a critical player in intervertebral disc degeneration. Zhi-Hua Ouyang, et al. Oncotarget. 2017 Aug 22;8(34):57870-57881. PMC5593690, F1

PI3K is activated upon binding of an extracellular ligand to RTK, GPCR or Ras. Activated PI3K converts PIP2 to PIP3, which is able to be reversed by PTEN. PIP3 then recruits PDK1, which phosphorylates and partially activates Akt. The mTORC2 mediates the second phosphorylation to fully activate AKT. Subsequently, the formation of the TSC1/2 heterodimer is significantly decreased, which leads to a marked increase in Rheb-GTP content and mTORC1 activation. The mTORC1 induces S6K phosphorylation to release 4E-BP1, which stimulate protein synthesis and cell proliferation. Akt activation enhances cyclin D1 and CDK expression by inhibiting GSK3β and FoxO1, respectively. Both effects contribute to cell cycle progression. Activated Akt can also suppress apoptosis via regulating the expression of apoptosis-associated genes. Raptor, regulatory-associated protein of mTOR; GβL, mammalian LST8/G-protein β-subunit like protein; PRAS40, proline-rich Akt substrate 40; Deptor, DEP domain containing mTOR-interacting protein; mSIN1, mammalian stress-activated protein kinase interacting protein 1.

Text mining of the figure suggests these Homo sapiens genes: PTEN, GSK3B, RHEB, DEPTOR, BAD, BAX, CCND1, EIF4E
